Organism: Bacillus subtilis 168
Source: SubtiWiki functional category

Genes and their functions:
- c-di-AMP riboswitch, kimA (BSU_misc_RNA_7): control of kimA expression
   product: c-di-AMP riboswitch
- c-di-AMP riboswitch, ktrA (BSU_misc_RNA_52): control of ktrA-ktrB expression
   product: c-di-AMP riboswitch
- cpaA (BSU_11640): export of potassium ions
   product: K+/H+ antiporter
   effectors: binds c-di-AMP, which likely activates export activity [PMID 31061098]
   localization: cell membrane (according to UniProt)
- darA (BSU_00290): adaptation to osmotic stress
   product: c-di-AMP-binding PII-like protein
   effectors: binds c-di-AMP [PMID 25433025]
- darB (BSU_14130): control of rel activity, trigger of the stringent response under conditions of potassium starvation
   product: c-di-AMP binding protein
   reaction: apo-darB (under conditions of potassium starvation) binds to rel to trigger (p)ppGpp accumulation [PMID 33619274]
   effectors: binds c-di-AMP [PMID 33619274, 31061098], this prevents binding to rel [PMID 33619274]
- khtT (BSU_09860): potassium ion efflux
   product: K+/H+ antiporter for K+ efflux
   effectors: binds c-di-AMP, which activates export activity [PMID 33790011, 31061098]
   localization: cell membrane (peripheral) (according to UniProt)
- kimA (BSU_04320): potassium uptake
   product: high-affinity K+/H+ symporter
   reaction: K+/H+ symport [PMID 32005818, 28420751]
   effectors: activity is inhibited upon binding of c-di-AMP [PMID 37344476, 31061098]; c-di-AMP binds to the C-terminal cytoplasmic domain of KimA [PMID 37344476]
   kinetics: KM: 215 µM [PMID 32005818]; Vmax 245 nmol min−1 mg−1 [PMID 32005818]
   localization: cell membrane [PMID 30452022]
- ktrA (BSU_31090): potassium uptake
   product: high affinity potassium channel ktrA-ktrB, peripheric membrane component
   reaction: high-affinity uptake of K+ (in complex with ktrB)
   cofactors: Mg2+ (cofactor in the nucleotide-dependent activation of ktrA-ktrB by binding at the intra-dimer ktrA interface site) [PMID 31868587]; Na+, binds at the ATP-ktrA intra-dimer interface, stabilizes the ATP-bound ktrA-ktrB complex and enhances K+ flux activity [PMID 38719864]
   effectors: binds ADP and ATP [PMID 26771197]; activity is inhibited upon binding of c-di-AMP [PMID 30753894, 31061098]; Na+ binding at the ATP-ktrA intra-dimer interface stabilizes the ATP-bound ktrA-ktrB complex and enhances K+ flux activity [PMID 38719864]
   kinetics: the ktrA-ktrB channel has a high affinity for potassium, this is determined by ktrB [PMID 30753894]
   localization: peripheral membrane protein [PMID 12562800]
- ktrC (BSU_14510): potassium uptake
   product: glutamate-controlled potassium channel ktrC-ktrD, peripheric membrane component
   effectors: binds ADP and ATP [PMID 30753894]; the protein binds c-di-AMP, KD = 30 nM, this results in inhibition of potassium uptake [PMID 30753894]; the affinity of ktrC-ktrD for potassium is strongly increased in the presence of glutamate [PMID 32253343]
   kinetics: the ktrC-KtrD channel has a low affinity for potassium, this is determined by ktrD [PMID 30753894]; the affinity of ktrC-ktrD for potassium is strongly increased in the presence of glutamate (from 0.278 mM to 0.17 mM) [PMID 32253343]
   localization: peripheral membrane protein [PMID 12562800]
- mgtE (BSU_13300): magnesium uptake
   product: primary magnesium transporter
   effectors: activity is inhibited by high intracellular Mg2+ concentration [PMID 19798051]; binds c-di-AMP [PMID 31061098]
   localization: cell membrane (according to UniProt)
   essential: yes
- opuCA (BSU_33830): compatible solute transport
   product: glycine betaine/carnitine/choline/arsenobetaine/arsenocholine ABC transporter (ATP-binding protein)
   reaction: uptake of glycine betaine, arsenocholine and arsenobetaine [PMID 29159878]
   effectors: binds c-di-AMP, which likely inhibits uptake activity [PMID 31061098]
   localization: associated to the membrane (via opuCB-opuCD) [PMID 10092453, 18763711]

Category: Targets of c-di-AMP

Parent categories: Information processing > Targets of second messengers
